PCB153 exposure altered forkhead box O (FOXO) signaling pathway
Developmental Exposure to PCB153 (2,2’,4,4’,5,5’-Hexachlorobiphenyl) Alters Circadian Rhythms and the Expression of Clock and Metabolic Genes. Neelakanteswar Aluru, et al. Toxicol Sci. 2020 Jan;173(1):41-52. PMC6944218, F5

PCB153 exposure altered forkhead box O (FOXO) signaling pathway. The FOXO family of transcription factors regulates the expression of genes involved in important physiological functions such as cell-cycle regulation, apoptosis, oxidative stress resistance, DNA repair, and metabolism. We observed upregulation of FOXO and other genes in this signaling pathway. KEGG FOXO signaling pathway with genes upregulated in our data set highlighted.

Possible Homo sapiens genes, matched automatically to the figure's text: SMAD4, SMAD3, CDK2, MST1, NLK, BNIP3, ATG12, IGF1R, PTEN, INSR, PDK1, PDK2, ATM, IL7R, STAT3, PRMT1, KLF2, EGF, EGFR, GRB2, RAG2, RAG1
